Candidate Homo sapiens genes, from OCR of the figure and alias matching: HK2, GAPDH, FAS, GCG
Candidate Mus musculus genes, from OCR of the figure and alias matching: Hk2, Gapdh, Fas, Gcg, gs, Gs

Caption: Targetable metabolic actors by natural compounds. A summary of the most relevant compounds affecting metabolic pathways of cancer cells. Many of these molecules correspond to natural compounds; alternatively, they are chemical structures found as active that may act as a template for the identification of promising natural compounds with similar activity. Molecules indicated in blue affect enzymatic activity (+ or − stands for activators or inhibitors, resp.); the ones in green affect the expression level of the targeted enzyme; the ones in brown affect nonmetabolic activities. Abbreviations: ATP citrate lyase, ACL; gallocatechin gallate, GCG; epigallocatechin gallate (EGCG); fatty acid synthase, FAS; fructose-6-phosphate, F6P; fructose-1,6-biphosphate, FBP; hypoxia-inducible factor 1, HIF-1; glucose-6-phosphate, G6P; glutamine synthetase, GS; hexokinase II, HK2; glyceraldehyde-3-phosphate, G3P; glyceraldehyde-3-phosphate dehydrogenase, GAPDH; glucose transporter, GLUT; glutamate dehydrogenase, GDH; α-ketoglutarate (αKG); isocitrate dehydrogenase 1, IDH1; lactate dehydrogenase, LDH; nicotinamide adenine dinucleotide phosphate-oxidase, NADPH; pentose phosphate pathway; 3-phosphoglycerate, 3PG; phosphoenolpyruvate, PEP; pyruvate kinase isoform M2, PKM2.
Paper: Natural Compounds as Regulators of the Cancer Cell Metabolism. Claudia Cerella, et al. Int J Cell Biol. 2013;2013:639401. PMC3670510, F1
Pathway figure: Targetable metabolic actors by natural compounds
